Signalling family: Signaling by Sclerostin domain-containing protein
Organism: Homo sapiens
Source: CellPhoneDB v5

Ligand -> receptor pairs (+ joins subunits):
- SOSTDC1 -> LRP5 (ligand-receptor; PMID 24532711)
- SOSTDC1 -> LRP6 (ligand-receptor; PMID 24532711)

Ligand-side genes: SOSTDC1 (Sclerostin domain-containing protein 1)
Receptor genes: LRP5 (Low-density lipoprotein receptor-related protein 5); LRP6 (Low-density lipoprotein receptor-related protein 6)